Text mining of the figure suggests these Homo sapiens genes: TLR5, IL2, TRAF6, IRAK4, TNF, IL16, IL12A, TLR2, FOSB, IL12B, IRAK1, FOS, MAPK1, IL6, IL10, MYD88, TLR4, IKBKG, MAPK3, TLR10, TLR6, CLEC7A, IKBKB, FOSL1, MAPK9, JUN, MAPK11, PTPRC, SYK, NR2C2, SRC, MAPK10, TLR3, CARD9, MAPK14, NLRP3, PTPRJ, MAPK13, PLCG1, PLCG2, FOSL2, CHUK, TLR8, TLR1, MAPK8, PPP3R2, PPP3CA, TLR9, PPP3CC, MAPK12, NFKB1, JUNB, TLR7, BCL10, NFATC3, NFATC4, PPP3R1, NFATC2, NFATC1, NFAT5, PPP3CB, JUND

Caption: Recognition of particulate and soluble β-glucans by dectin-1 and signal transduction in macrophages and DCs. When particulate β-glucan binds, dectin-1 molecules cluster, which excludes CD45 and CD148 and enables Src to associate and phosphorylate the hemITAM motif of dectin-1. Syk then binds to the phosphorylated hemITAM domain. In contrast, when dectin-1 is empty or is bound to small soluble β-glucan, it cannot exclude the CD45 and CD148 phosphatases, which remove the phosphate from the hemITAM domain. Therefore, no signal or only a weak signal is generated. Syk-mediated phagocytosis occurs instantly while the so-called integrated transcriptional response (ITR) begins with PLCγ activation. Three major pathways exist in the ITR: 1) CBM complex modulates the signaling for NF-κB via NEMO complex and, in parallel, activates MAPK to activate AP-1 expression after PKCδ activation; 2) Syk also triggers PLCγ, and subsequently calcineurin, which eventually turns on NFAT; 3) following Syk-dependent ROS production by NADPH oxidase, NLRP3 initiates IL-1 processing. In addition to ITR, β-glucans trigger the TLR2/6 dimeric receptor to attract MyD88 protein, which activates a series of kinases to activate on the NEMO/IKK complex, which finally induces NF-κB, which is also activated independent of Syk. In this Syk-independent pathway, Raf-1 induces p60 and this nuclear factor subsequently induces NF-κB. BCL-10: B cell lymphoma 10, CARD9: Caspase-recruitment domain 9, CRD: Carbohydrate recognition domain, IRAK: IL-1 receptor-associated kinase, MALT1: Mucosa-associated lymphoid tissue lymphoma translocation protein 1, MAPK: Mitogen-activated protein kinase, NEMO: NF-κB essential modulator, NLRP3: Nucleotide-binding domain and leucine-rich repeat containing protein 3, TAK: TGF-β-activated kinase, TLR: Toll-like receptor, TRAF: TNF receptor associated factor.
Paper: Immunomodulation of Fungal β-Glucan in Host Defense Signaling by Dectin-1. Sainkhuu Batbayar, et al. Biomol Ther (Seoul). 2012 Sep;20(5):433-445. PMC3762275, Fig. 2
Pathway figure: Recognition of particulate and soluble Beta-glucans by dectin-1 and signal transduction in macrophages and DCs
